# glvCBG-ysdC

Organism: Escherichia coli K-12 MG1655
Source: RegulonDB 14.5
Location: 3861173-3863603, reverse strand
Promoter sequences: the transcription start is the capital letter

Genes in order:
1. glvC (b3683): putative PTS enzyme II component GlvC
2. glvB (b3682): putative PTS enzyme II component GlvB
3. glvG (b4556)

Transcription units:
- glvC, glvB, glvG. Weak evidence.
